Organism: Homo sapiens
Source: UniProt keyword, keyword

Members (134):
- AACS, AARS1, AARS2, AASDH, ACACA, ACACB, ACSBG1, ACSBG2, ACSF2, ACSF3, ACSL1, ACSL3, ACSL4, ACSL5, ACSL6, ACSM1, ACSM2A, ACSM2B, ACSM3, ACSM4, ACSM5, ACSM6, ACSS1, ACSS2, ACSS3, ADSS1, ADSS2, AK3, ASNS, ASS1, BTRC, CAD, CARNS1, CARS1, CARS2, CPS1, CTPS1, CTPS2, DARS1, DARS2, DIP2A, DPH6, EARS2, EPRS1, FARS2, FARSA, FARSB, FPGS, GARS1, GART
- GATB, GATC, GCLC, GLUL, GMPS, GSS, HARS1, HARS2, HLCS, IARS1, IARS2, KARS1, LARS1, LARS2, LIG1, LIG3, LIG4, LIPT2, MARS1, MARS2, MCCC1, MCCC2, MTHFD1, MTHFD1L, MTHFS, NADSYN1, NAPRT, NARS1, NARS2, PAICS, PARS2, PC, PCCA, PCCB, PFAS, PPCS, QARS1, QRSL1, RARS1, RARS2, RIMKLA, RIMKLB, RLIG1, RTCA, RTCB, SAE1, SARS1, SARS2, SLC27A1, SLC27A2
- SLC27A3, SLC27A4, SLC27A5, SLC27A6, SUCLA2, SUCLG1, SUCLG2, TARS1, TARS2, TARS3, TRIM25, TTL, TTLL1, TTLL11, TTLL13, TTLL2, TTLL3, TTLL4, TTLL5, TTLL6, TTLL7, TTLL8, TTLL9, UBA1, UBA3, UBA6, UBA7, UBE2L5, VARS1, VARS2, WARS1, WARS2, YARS1, YARS2

Category: Ligase